SLC22A10
Organism: Homo sapiens
Identifier: Q63ZE4
Protein name: Solute carrier family 22 member 10

Regulation collected from pathway and interaction resources:
HNF1A (Hepatocyte nuclear factor 1-alpha) induces transcription of SLC22A10 [DoRothEA-A, HTRI, HTRIdb, SIGNOR, TRRUST, DoRothEA confidence A; PMID 20829431]

Intercellular roles and location: receptor, transmembrane, transporter